# ureidoglycolate amidohydrolase (UAH, UniProt Q8VXY9)

Organism: Arabidopsis thaliana
EC: 3.5.1.116

## Reactions catalysed
(S)-Ureidoglycolic acid + 2 Hydrogen Ion + Water => Glyoxylic acid + 2 Ammonium + Carbon dioxide

## Function
Ureidoglycolate amidohydrolase is an enzyme in the endoplasmic reticulum that catalyzes a reaction in the urate degradation to glyoxylate pathway whereby S-ureidoglycolate is converted into glyoxylate.